Relations of Homo sapiens TNFSF14 in Comparative Toxicogenomics Database, through Pathway Commons
Gene-to-gene relations here were derived automatically, often by joining two papers through a shared chemical. They need not mean that one gene acts on the other.

TNFSF14 has its expression controlled by ESR2; TGFB1 [PMID 30165855].
TNFSF14 is affected by 17beta-estradiol [PMID 20404318, 30165855]; 2,3,7,8-tetrachlorodibenzodioxine [PMID 14718646, 20106945]; 2-methylcholine [PMID 21179406]; 3,3',4,4',5-pentachlorobiphenyl [PMID 21703328]; Arsenic Trioxide [PMID 19128835]; CGP 52608 [PMID 28238834]; CH-223191 [PMID 28655636]; N-Nitrosopyrrolidine [PMID 32234424]; Resveratrol [PMID 23452621]; S-(1,2-dichlorovinyl)-L-cysteine [PMID 35811015]; Silver [PMID 24462830]; aflatoxin B1 [PMID 30157460]; all-trans-retinoic acid [PMID 15498508]; aristolochic acid A [PMID 33212167]; benzene [PMID 19162166]; benzo[a]pyrene [PMID 27901495]; bisphenol F [PMID 31601247]; butanal [PMID 26079696]; cisplatin [PMID 26546572, 27392435, 27594783]; curcumin [PMID 23452621]; cyclosporin A [PMID 20106945, 25562108, 27989131]; dioxygen [PMID 23452621]; genistein [PMID 23452621]; hydrogen peroxide [PMID 21179406]; lipopolysaccharide [PMID 31059760, 35811015].
TNFSF14 is affected by methotrexate [PMID 20008919]; methylisothiazolinone [PMID 31629900]; nickel atom [PMID 25583101]; ozone [PMID 31476115, 33026818]; paracetamol [PMID 26690555, 29067470, 31059760]; perfluorononanoic acid [PMID 32588087]; perfluoroundecanoic acid [PMID 32916415]; pinostrobin [PMID 37777166]; propanal [PMID 26079696]; silicon dioxide [PMID 25895662, 29341224, 34766707]; sulforaphane [PMID 26833863]; tamibarotene [PMID 15498508]; tris(2-butoxyethyl) phosphate [PMID 29024780]; urethane [PMID 28818685].
TNFSF14 is in a complex with RORA.